MNXR101458: Melatonin:NADP oxidoreductase

Reaction: H(+) (MNXM1) + melatonin (MNXM726720) + O2 (MNXM735438) + NADPH (MNXM738702) = NADP(+) (MNXM5) + 6-hydroxymelatonin (MNXM730977) + H2O (WATER)
Mass and charge balanced.
Compounds:
- H(+) (MNXM1; mnx:PROTON), H, charge 1, SMILES [H+]
- melatonin (MNXM726720; chebi:16796), C13H16N2O2, charge 0, SMILES COC1=CC2=C(C=C1)NC=C2CCNC(C)=O
- O2 (MNXM735438; chebi:15379), O2, charge 0, SMILES O=O
- NADPH (MNXM738702; chebi:57783), C21H26N7O17P3, charge -4, SMILES NC(=O)C1=CN([C@@H]2O[C@H](COP(=O)([O-])OP(=O)([O-])OC[C@H]3O[C@@H](N4C=NC5=C4N=CN=C5N)[C@H](OP(=O)([O-])[O-])[C@@H]3O)[C@@H](O)[C@H]2O)C=CC1
- NADP(+) (MNXM5; chebi:58349), C21H25N7O17P3, charge -3, SMILES NC(=O)C1=CC=C[N+]([C@@H]2O[C@H](COP(=O)([O-])OP(=O)([O-])OC[C@H]3O[C@@H](N4C=NC5=C4N=CN=C5N)[C@H](OP(=O)([O-])[O-])[C@@H]3O)[C@@H](O)[C@H]2O)=C1
- 6-hydroxymelatonin (MNXM730977; chebi:2198), C13H16N2O3, charge 0, SMILES COC1=CC2=C(C=C1O)NC=C2CCNC(C)=O
- H2O (WATER; mnx:WATER), H2O, charge 0, SMILES [H]O[H]

The same reaction in each source database:
- BiGG MELATNOX (Melatonin:NADP oxidoreductase): H2O H2O + Nicotinamide adenine dinucleotide phosphate + 6hoxmelatn c = H+ + Nicotinamide adenine dinucleotide phosphate - reduced + O2 O2 + Melatn c
- VMH MELATNOX: O2 + h + Nicotinamide adenine dinucleotide phosphate - reduced + melatonin => Water + Nicotinamide adenine dinucleotide phosphate + 6-Hydroxymelatonin
